MNXR129238: RE2117

Reaction: (5Z,8Z,11Z,14Z)-eicosatetraenoyl-CoA (MNXM1104493) + glycine (MNXM29) = N-(5Z,8Z,11Z,14Z)-eicosatetraenoyl-glycine (MNXM1108247) + H(+) (MNXM1) + CoA (MNXM727276)
Mass and charge balanced.
Compounds:
- (5Z,8Z,11Z,14Z)-eicosatetraenoyl-CoA (MNXM1104493; chebi:57368), C41H62N7O17P3S, charge -4, SMILES CCCCC/C=C\C/C=C\C/C=C\C/C=C\CCCC(=O)SCCNC(=O)CCNC(=O)[C@H](O)C(C)(C)COP(=O)([O-])OP(=O)([O-])OC[C@H]1O[C@@H](N2C=NC3=C2N=CN=C3N)[C@H](O)[C@@H]1OP(=O)([O-])[O-]
- glycine (MNXM29; chebi:57305), C2H5NO2, charge 0, SMILES [NH3+]CC(=O)[O-]
- N-(5Z,8Z,11Z,14Z)-eicosatetraenoyl-glycine (MNXM1108247; chebi:59002), C22H34NO3, charge -1, SMILES CCCCC/C=C\C/C=C\C/C=C\C/C=C\CCCC(=O)NCC(=O)[O-]
- H(+) (MNXM1; mnx:PROTON), H, charge 1, SMILES [H+]
- CoA (MNXM727276; chebi:57287), C21H32N7O16P3S, charge -4, SMILES CC(C)(COP(=O)([O-])OP(=O)([O-])OC[C@H]1O[C@@H](N2C=NC3=C2N=CN=C3N)[C@H](O)[C@@H]1OP(=O)([O-])[O-])[C@@H](O)C(=O)NCCC(=O)NCCS
EC numbers: 2.3.1.65 (bile acid-CoA:amino acid N-acyltransferase)

The same reaction in each source database:
- BiGG RE2117M (RE2117): Coenzyme A + H+ + N-arachidonoylglycinate = Glycine + C20:4-CoA
- Rhea 51364: (5Z,8Z,11Z,14Z)-eicosatetraenoyl-CoA + glycine = N-(5Z,8Z,11Z,14Z)-eicosatetraenoyl-glycine + CoA + H(+)
- SABIO-RK 13310: Glycine + Arachidonyl-CoA = Coenzyme A + N-Arachidonoylglycine
- VMH RE2117M: Glycine + arachidonoyl-CoA(4-) => h + Coenzyme A + N-arachidonoylglycinate
